Relations of Homo sapiens RPL29 in Comparative Toxicogenomics Database, through Pathway Commons
Gene-to-gene relations here were derived automatically, often by joining two papers through a shared chemical. They need not mean that one gene acts on the other.

RPL29 has its expression controlled by FGF2 [PMID 37664457].
RPL29 has its state changed by AQP7 [PMID 11972053, 32406909]; AQP9 [PMID 11972053, 19341753, 32406909]; AS3MT [PMID 28537708, 32406909]; CTSL [PMID 23968587, 32406909]; GSTO1 [PMID 16930657, 32406909]; OGA; PNP [PMID 12928150, 19248796, 32406909]; SLCO1B1 [PMID 16479312, 32406909].
RPL29 is affected by (-)-epigallocatechin 3-gallate [PMID 31195006]; 4,4'-sulfonyldiphenol [PMID 25912373, 34186270]; 5-aza-2'-deoxycytidine [PMID 23300844]; Copper [PMID 24690739]; FR900359 [PMID 37730182]; N(alpha)-methyl-L-tryptophan [PMID 31054353]; Resveratrol [PMID 23557933]; acrolein [PMID 32699268]; alpha-pinene [PMID 32699268]; arsenite(3-) [PMID 32406909]; atrazine [PMID 22378314, 31315571]; benzo[a]pyrene diol epoxide I [PMID 19150397]; bis(2-ethylhexyl) phthalate [PMID 28412506]; bisphenol A [PMID 29275510, 32528016, 37567409, 37664457]; cadmium atom [PMID 35301059]; caffeine [PMID 31195006, 35688186]; cannabidiol [PMID 34122009]; chloropicrin [PMID 26352163, 28476498]; cisplatin [PMID 23300844]; disodium selenite [PMID 18175754]; disulfiram [PMID 24690739]; enzyme inhibitor [PMID 23301498]; ivermectin [PMID 32959892]; lead(0) [PMID 28903495]; ozone [PMID 32699268].
RPL29 is affected by perfluorooctanoic acid [PMID 26879310]; ribonucleotide; sodium arsenite [PMID 30528433]; sunitinib [PMID 31533062]; titanium dioxide [PMID 30910687]; tunicamycin [PMID 22378314, 29453283]; volatile organic compound [PMID 32699268].
RPL29 is in a complex with G3BP1.